Relations of Homo sapiens 5-(2-carboxylatoethyl)-4-oxo-4,5-dihydro-1H-imidazol-5-ide in Recon X, through Pathway Commons
These relations were computed from reaction records, so a cited paper may support only one of the underlying steps.

5-(2-carboxylatoethyl)-4-oxo-4,5-dihydro-1H-imidazol-5-ide is produced from trans-urocanate.
5-(2-carboxylatoethyl)-4-oxo-4,5-dihydro-1H-imidazol-5-ide is used to produce N-formimidoyl-L-glutamate(2-).